Relations of Homo sapiens DLGAP1-AS4 in Comparative Toxicogenomics Database, through Pathway Commons

DLGAP1-AS4 is affected by Aflatoxin B2 alpha [PMID 30157460]; aflatoxin B1 [PMID 30157460]; benzo[e]pyrene [PMID 30157460]; methapyrilene [PMID 30157460].